Ortholog: lipid phosphate phosphatase-related protein type 1/2/5
KEGG ortholog K19581
Symbol: LPPR1_2_5

[Functional classification]
* KEGG Orthology (KO) > Not Included in Pathway or Brite > Unclassified: metabolism > Lipid metabolism

[Genes in model organisms]
* Homo sapiens (human): PLPPR5, PLPPR1, PLPPR2
* Mus musculus (house mouse): Plppr2, Plppr1, Plppr5
* Rattus norvegicus (rat): Plppr1, Plppr2, Plppr5
* Danio rerio (zebrafish): plppr5a, plppr5b, plppr2a, plppr1, plppr2b

[References]
* Broggini T et al. Plasticity-related gene 5 (PRG5) induces filopodia and neurite growth and impedes lysophosphatidic acid- and nogo-A-mediated axonal retraction. Mol Biol Cell 21:521-37 (2010) doi:10.1091/mbc.E09-06-0506
